A biosynthetic gene cluster
Organism: Kitasatospora  sp. YINM00002 (NCBI taxon 1871188)
Biosynthetic class: NRPS, Type I
Locus: OR217453.1, positions 1-167370. Evidence linking the locus to the compound: Correlation of genomic and metabolomic data [doi:10.1039/D3RA07277K]
Annotation: completeness complete, quality high, entry retired (validation failed).

References: doi:10.1039/D3RA07277K, doi:10.1039/d3ra07277k, doi:10.3390/md20020114

This cluster makes actinrhater B, actinrhater A, actinomycin V, actinomycin D (MIBiG BGC0002889).

Compounds
- actinrhater B: C16H19NO7, 360.1047 Da; class Anthranilic acid-derived; SMILES CC1=CC=C(C(OC3C(O)C(O)C(O)C(C)O3)=O)C2=C1OC(C)=N2; structure evidence: NMR [doi:10.1039/d3ra07277k]
- actinrhater A: C16H21NO8, 354.1189 Da; class Anthranilic acid-derived; SMILES CC1=CC=C(C(OC2C(O)C(O)C(O)C(C)O2)=O)C(NC(C)=O)=C1O; structure evidence: NMR [doi:10.1039/d3ra07277k]
- actinomycin V: also called 2-amino-4,6-dimethyl-3-oxo-1-N-[(3R,6S,7R,10S,16S)-7,11,14-trimethyl-2,5,9,12,15,18-hexaoxo-3,10-di(propan-2-yl)-8-oxa-1,4,11,14-tetrazabicyclo[14.3.0]nonadecan-6-yl]-9-N-[(3R,6S,7R,10S,16S)-7,11,14-trimethyl-2,5,9,12,15-pentaoxo-3,10-di(propan-2-yl)-8-oxa-1,4,11,14-tetrazabicyclo[14.3.0]nonadecan-6-yl]phenoxazine-1,9-dicarboxamide; C62H84N12O17, 1269.4000 Da; class Depsipeptide; SMILES CC1C(C(=O)NC(C(=O)N2CCCC2C(=O)N(CC(=O)N(C(C(=O)O1)C(C)C)C)C)C(C)C)NC(=O)C3=C4C(=C(C=C3)C)OC5=C(C(=O)C(=C(C5=N4)C(=O)NC6C(OC(=O)C(N(C(=O)CN(C(=O)C7CC(=O)CN7C(=O)C(NC6=O)C(C)C)C)C)C(C)C)C)N)C; structure evidence: NMR [doi:10.1039/d3ra07277k]; database ids pubchem:10486576
- actinomycin D: also called Dactinomycin, Actinomycin C1, Actinomycin IV, Meractinomycin; C62H86N12O16, 1255.4380 Da; class Depsipeptide; moieties MHA-pentapeptides; SMILES CC1C(C(=O)NC(C(=O)N2CCCC2C(=O)N(CC(=O)N(C(C(=O)O1)C(C)C)C)C)C(C)C)NC(=O)C3=C4C(=C(C=C3)C)OC5=C(C(=O)C(=C(C5=N4)C(=O)NC6C(OC(=O)C(N(C(=O)CN(C(=O)C7CCCN7C(=O)C(NC6=O)C(C)C)C)C)C(C)C)C)N)C; bioactivity: antibacterial at 1.0 µg/mL; structure evidence: NMR [doi:10.1039/d3ra07277k]; database ids npatlas:NPA007563, pubchem:457193